yangonin
Mus musculus, Comparative Toxicogenomics Database, MeSH C110481

Yangonin results in increased expression of mRNA:
- Abcb11, Nr1h4, Sult2a1 (PMID 29660435)
- Cyp1a1 (PMID 21908763)

Yangonin results in increased expression of protein:
- Abcb11, Ccnd1, Foxm1 (PMID 29660435)

Yangonin results in decreased expression of mRNA:
- Cyp7a1 (PMID 29660435)

Interactions in context:
- NR1H4 promotes the reaction [yangonin promotes the reaction [1-Naphthylisothiocyanate results in increased expression of ABCB11 protein]] (PMID 29660435)
- pregna-4,17-diene-3,16-dione inhibits the reaction [yangonin promotes the reaction [1-Naphthylisothiocyanate results in increased expression of ABCB11 mRNA]] (PMID 29660435)
- yangonin promotes the reaction [1-Naphthylisothiocyanate results in increased expression of ABCB11 mRNA] (PMID 29660435)
- yangonin promotes the reaction [1-Naphthylisothiocyanate results in increased expression of ABCB11 protein] (PMID 29660435)
- yangonin promotes the reaction [1-Naphthylisothiocyanate results in increased expression of ABCC2 mRNA] (PMID 29660435)
- yangonin promotes the reaction [1-Naphthylisothiocyanate results in increased expression of ABCC2 protein] (PMID 29660435)
- pregna-4,17-diene-3,16-dione inhibits the reaction [yangonin promotes the reaction [1-Naphthylisothiocyanate results in increased expression of CCNB1 mRNA]] (PMID 29660435)
- pregna-4,17-diene-3,16-dione inhibits the reaction [yangonin promotes the reaction [1-Naphthylisothiocyanate results in increased expression of CCNB1 protein]] (PMID 29660435)
- yangonin promotes the reaction [1-Naphthylisothiocyanate results in increased expression of CCNB1 mRNA] (PMID 29660435)
- yangonin promotes the reaction [1-Naphthylisothiocyanate results in increased expression of CCNB1 protein] (PMID 29660435)
- pregna-4,17-diene-3,16-dione inhibits the reaction [yangonin promotes the reaction [1-Naphthylisothiocyanate results in increased expression of CCND1 mRNA]] (PMID 29660435)
- pregna-4,17-diene-3,16-dione inhibits the reaction [yangonin promotes the reaction [1-Naphthylisothiocyanate results in increased expression of CCND1 protein]] (PMID 29660435)
- yangonin promotes the reaction [1-Naphthylisothiocyanate results in increased expression of CCND1 mRNA] (PMID 29660435)
- yangonin promotes the reaction [1-Naphthylisothiocyanate results in increased expression of CCND1 protein] (PMID 29660435)
- NR1H4 promotes the reaction [yangonin promotes the reaction [1-Naphthylisothiocyanate results in decreased expression of CYP7A1 mRNA]] (PMID 29660435)
- pregna-4,17-diene-3,16-dione inhibits the reaction [yangonin promotes the reaction [1-Naphthylisothiocyanate results in decreased expression of CYP7A1 mRNA]] (PMID 29660435)
- yangonin promotes the reaction [1-Naphthylisothiocyanate results in decreased expression of CYP7A1 mRNA] (PMID 29660435)
- yangonin inhibits the reaction [1-Naphthylisothiocyanate results in decreased expression of CYP8B1 mRNA] (PMID 29660435)
- NR1H4 promotes the reaction [yangonin promotes the reaction [1-Naphthylisothiocyanate results in increased expression of FOXM1 protein]] (PMID 29660435)
- pregna-4,17-diene-3,16-dione inhibits the reaction [yangonin promotes the reaction [1-Naphthylisothiocyanate results in increased expression of FOXM1 mRNA]] (PMID 29660435)
- pregna-4,17-diene-3,16-dione inhibits the reaction [yangonin promotes the reaction [1-Naphthylisothiocyanate results in increased expression of FOXM1 protein]] (PMID 29660435)
- yangonin promotes the reaction [1-Naphthylisothiocyanate results in increased expression of FOXM1 mRNA] (PMID 29660435)
- yangonin promotes the reaction [1-Naphthylisothiocyanate results in increased expression of FOXM1 protein] (PMID 29660435)
- NR1H4 promotes the reaction [yangonin inhibits the reaction [1-Naphthylisothiocyanate results in increased expression of IL1B mRNA]] (PMID 29660435)
- pregna-4,17-diene-3,16-dione inhibits the reaction [yangonin inhibits the reaction [1-Naphthylisothiocyanate results in increased expression of IL1B mRNA]] (PMID 29660435)
- yangonin inhibits the reaction [1-Naphthylisothiocyanate results in increased expression of IL1B mRNA] (PMID 29660435)
- yangonin inhibits the reaction [1-Naphthylisothiocyanate results in increased expression of IL6 mRNA] (PMID 29660435)
- NR1H4 affects the susceptibility to yangonin (PMID 29660435)
- NR1H4 promotes the reaction [yangonin inhibits the reaction [1-Naphthylisothiocyanate results in increased expression of RELA protein]] (PMID 29660435)
- NR1H4 promotes the reaction [yangonin inhibits the reaction [1-Naphthylisothiocyanate results in increased expression of TNF mRNA]] (PMID 29660435)
- NR1H4 promotes the reaction [yangonin promotes the reaction [1-Naphthylisothiocyanate results in decreased expression of SLC10A1 mRNA]] (PMID 29660435)
- yangonin inhibits the reaction [1-Naphthylisothiocyanate results in decreased expression of NR1H4 mRNA] (PMID 29660435)
- yangonin promotes the reaction [1-Naphthylisothiocyanate results in increased expression of NR1H4 protein] (PMID 29660435)
- pregna-4,17-diene-3,16-dione inhibits the reaction [yangonin inhibits the reaction [1-Naphthylisothiocyanate results in increased expression of RELA mRNA]] (PMID 29660435)
- yangonin inhibits the reaction [1-Naphthylisothiocyanate results in increased expression of RELA mRNA] (PMID 29660435)
- yangonin inhibits the reaction [1-Naphthylisothiocyanate results in increased expression of RELA protein] (PMID 29660435)
- pregna-4,17-diene-3,16-dione inhibits the reaction [yangonin promotes the reaction [1-Naphthylisothiocyanate results in decreased expression of SLC10A1 mRNA]] (PMID 29660435)
- yangonin promotes the reaction [1-Naphthylisothiocyanate results in decreased expression of SLC10A1 mRNA] (PMID 29660435)
- yangonin promotes the reaction [1-Naphthylisothiocyanate results in decreased expression of SLC10A1 protein] (PMID 29660435)
- yangonin promotes the reaction [1-Naphthylisothiocyanate results in increased expression of SULT2A1 mRNA] (PMID 29660435)
- pregna-4,17-diene-3,16-dione inhibits the reaction [yangonin inhibits the reaction [1-Naphthylisothiocyanate results in increased expression of TNF mRNA]] (PMID 29660435)
- yangonin inhibits the reaction [1-Naphthylisothiocyanate results in increased expression of TNF mRNA] (PMID 29660435)

Effects on cell and tissue processes:
- yangonin inhibits the reaction [1-Naphthylisothiocyanate results in increased bile acid secretion], in Serum (PMID 29660435)
- yangonin inhibits the reaction [1-Naphthylisothiocyanate results in increased bilirubin transport], in Serum (PMID 29660435)
- yangonin inhibits the reaction [[1-Naphthylisothiocyanate results in increased bilirubin transport] which results in increased secretion of Bilirubin], in Serum (PMID 29660435)
- yangonin promotes the reaction [1-Naphthylisothiocyanate results in increased liver regeneration], in Liver (PMID 29660435)
- NR1H4 promotes the reaction [yangonin inhibits the reaction [1-Naphthylisothiocyanate results in increased positive regulation of cell death]], in Liver, Hepatocytes, Cells, Cultured (PMID 29660435)
- yangonin inhibits the reaction [1-Naphthylisothiocyanate results in increased positive regulation of cell death], in Liver, Hepatocytes, Cells, Cultured (PMID 29660435)
